# LldR regulon

Organism: Pseudomonas putida KT2440
Source: RegPrecise 3
Regulator type: Transcription factor
Regulation mode: repressor
Size: 4 genes in 2 operons
Method: comparative genomics reconstruction; positions are relative to the first gene's start codon

Regulated operons:
Operon lldR
  Site: AATTGGTAAGACCAATT at -211 (score 6.1)
  lldR (PP4734): Lactate-responsive regulator LldR in Enterobacteria, GntR family
Operon lldP-lldD-dld
  Site: AATTGGTCTTACCAATT at -62 (score 6.5)
  lldP (PP4735): L-lactate permease
  lldD (PP4736): L-lactate dehydrogenase (EC 1.1.2.3)
  dld (PP4737): D-Lactate dehydrogenase (EC 1.1.2.5)

Biological process: Lactate utilization
Effector: L-lactate
Regulator family: GntR/Others
Regulator locus tag: PP4734
Regulog: LldR - Pseudomonadaceae
